Reaction: Man-EIIBC [side 1] + alpha-D-mannose 6-phosphate [side 1] = Man-EIIBC-phosphate [side 1] + D-mannose [side 2]
Not balanced or not checked. Transport between compartments.
Compounds:
- Man-EIIBC (MNXM12194; seedM:cpd16196)
- alpha-D-mannose 6-phosphate (MNXM1364108; chebi:60332), C6H11O9P, charge -2, SMILES O=P([O-])([O-])OC[C@H]1O[C@H](O)[C@@H](O)[C@@H](O)[C@@H]1O
- Man-EIIBC-phosphate (MNXM12195; seedM:cpd16197)
- D-mannose (MNXM1364107; chebi:4208), C6H12O6, charge 0, SMILES OC[C@H]1OC(O)[C@@H](O)[C@@H](O)[C@@H]1O

The same reaction in each source database:
- ModelSEED: D-Mannose [inside] + Man-EIIBC-phosphate [outside] = D-mannose-6-phosphate [outside] + Man-EIIBC [outside]

Names: rbs_456

Source identifiers: ModelSEED rxn11144
MetaNetX MNXR136510
